Organism: Saccharomyces cerevisiae S288C

Components:
1. KIN28 (Serine/threonine-protein kinase KIN28, UniProt P06242)
2. RAD3 (General transcription and DNA repair factor IIH helicase subunit XPD/RAD3, UniProt P06839)
3. TFB1 (General transcription and DNA repair factor IIH subunit TFB1, UniProt P32776)
4. CCL1 (Cyclin CCL1, UniProt P37366)
5. SSL2 (General transcription and DNA repair factor IIH helicase/translocase subunit XPB/SSL2, UniProt Q00578)
6. TFB2 (General transcription and DNA repair factor IIH subunit TFB2, UniProt Q02939)
7. TFB3 (RNA polymerase II transcription factor B subunit 3, UniProt Q03290)
8. SSL1 (General transcription and DNA repair factor IIH subunit SSL1, UniProt Q04673)
9. TFB6 (General transcription and DNA repair factor IIH subunit TFB6, UniProt Q08816)
10. TFB4 (General transcription and DNA repair factor IIH subunit TFB4, UniProt Q12004)
11. TFB5 (General transcription and DNA repair factor IIH subunit TFB5, UniProt Q3E7C1)

EC: 2.7.11.23
Rhea reactions: RHEA:10216
PDB structures: 3DOM, 3DGP
Evidence: physical interaction evidence used in manual assertion (ECO:0000353); intact:EBI-13950748
References: PMID 22572993

Complex: General transcription factor TFIIH complex
Complex Portal accession: CPX-1659
Also called: TFIIK complex; Kin28p complex

A general transcription factor which plays a central role in both RNA polymerase II transcription and DNA repair. Component of the Pol II preinitiation complex. The TFIIH subunit XPB is an ATP-dependent translocase that promotes DNA strand separation and promoter escape. During the transition from initiation to promoter clearance, the kinase subunit Kin28 phosphorylates Ser-5 and Ser-7 within the Pol II carboxyl terminal domain (CTD). This phosphorylation initiates a cascade of phosphorylation/dephosphorylation events on the CTD that correlates with dissociation of Pol II from the initiation machinery and its association with elongation and mRNA processing factors. This is the only general transcription factor with enzyme activity. During nucleotide excision repair, TFIIH is required for opening DNA around lesions that disrupt base pairing to permit excision of the damaged DNA and its replacement by a new DNA fragment.

Gene Ontology: transcription initiation from RNA polymerase II promoter (GO:0006367); RNA polymerase II carboxy-terminal domain kinase activity (GO:0008353); nucleotide-excision repair (GO:0006289); holo TFIIH complex (GO:0005675)